Left side:
- (2E)-butenoyl-CoA [crotonoyl-CoA(4−)]: CHEBI:57332; formula C25H36N7O17P3S, charge -4; SMILES C/C=C/C(=O)SCCNC(=O)CCNC(=O)[C@H](O)C(C)(C)COP(=O)([O-])OP(=O)([O-])OC[C@H]1O[C@@H](n2cnc3c(N)ncnc32)[C@H](O)[C@@H]1OP(=O)([O-])[O-]
- (R)-carnitine: CHEBI:16347; formula C7H15NO3, charge 0; SMILES C[N+](C)(C)C[C@H](O)CC(=O)[O-]
Right side:
- O-(2E)-butenoyl-(R)-carnitine [(R)-crotonylcarnitine]: CHEBI:84898; formula C11H19NO4, charge 0; SMILES C/C=C/C(=O)O[C@H](CC(=O)[O-])C[N+](C)(C)C
- CoA [coenzyme A(4−)]: CHEBI:57287; formula C21H32N7O16P3S, charge -4; SMILES CC(C)(COP(=O)([O-])OP(=O)([O-])OC[C@H]1O[C@@H](n2cnc3c(N)ncnc32)[C@H](O)[C@@H]1OP(=O)([O-])[O-])[C@@H](O)C(=O)NCCC(=O)NCCS
Reaction SMILES (left to right): C/C=C/C(=O)SCCNC(=O)CCNC(=O)[C@H](O)C(C)(C)COP(=O)([O-])OP(=O)([O-])OC[C@H]1O[C@@H](N2C=NC3=C2N=CN=C3N)[C@H](O)[C@@H]1OP(=O)([O-])[O-].C[N+](C)(C)C[C@H](O)CC(=O)[O-]>>C/C=C/C(=O)O[C@H](CC(=O)[O-])C[N+](C)(C)C.CC(C)(COP(=O)([O-])OP(=O)([O-])OC[C@H]1O[C@@H](N2C=NC3=C2N=CN=C3N)[C@H](O)[C@@H]1OP(=O)([O-])[O-])[C@@H](O)C(=O)NCCC(=O)NCCS
Status: approved, chemically balanced.

Literature: PMID:23485643

These participants make up RHEA:45052: (2E)-butenoyl-CoA + (R)-carnitine = O-(2E)-butenoyl-(R)-carnitine + CoA
